Organism: Homo sapiens

Regulation collected from pathway and interaction resources:
- hsa-miR-100 targets the mRNA of [this gene product] [miRTarBase, ncRDeathDB; PMID 25703026]
- hsa-miR-100* targets the mRNA of [this gene product] [ncRDeathDB; PMID 25703026]

Intercellular roles and location: intracellular, transmembrane, transmembrane predicted

Target: HS3ST2
Identifier: Q9Y278
Protein name: Heparan sulfate glucosamine 3-O-sulfotransferase 2